# Ubiquilin-proteasome complex

Organism: Homo sapiens
Source: CORUM
Cell line: HFK cells; HeLa cells
Purification: anti tag coimmunoprecipitation; coimmunoprecipitation; far western blotting; fluorescence technology
Reference: PMID 10983987

Subunits (6):
- PSMA1 (proteasome 20S subunit alpha 1): Proteasome subunit alpha type-1
- PSMA2 (proteasome 20S subunit alpha 2): Proteasome subunit alpha type-2
- PSMA6 (proteasome 20S subunit alpha 6): Proteasome subunit alpha type-6
- UBE3A (ubiquitin protein ligase E3A): Ubiquitin-protein ligase E3A
- UBQLN1 (ubiquilin 1): Ubiquilin-1
- UBQLN2 (ubiquilin 2): Ubiquilin-2

Functions: ubiquitin-dependent protein catabolic process; proteasome-mediated ubiquitin-dependent protein catabolic process
